Regulated operon: ywnB
Organism: Bacillus subtilis 168
Source: DBTBS 4.1

Genes
Genes Synonyms Direction Genome position Function COG ID
ywnB
- 3765469..3766110 COG2910R

Operon evidence: Genome analysis; downstream gene is on the opposite strand
Reference: Presecan E, et al. (1997), Genbank Y08559

Promoters

No Data

Terminator

Terminator sequence Absolute position Position from stop codon Free energy [kcal/mol] Downstream of
AAAAACCCGGAGCCAGCTCCGGGTTTTTCTCATTAATA
     >>>>>>>    <<<<<<<
3765444..3765461
8..25
-13.2
ywnB
